Trk1p and Trk2p play roles in Ca2+ homeostasis
GO-CAM causal activity model. Organism: Saccharomyces cerevisiae S288C.
Gene products: TRK1, TRK2

Activities:
1. potassium ion transmembrane transporter activity, enabled by TRK1 [direct assay: PMID 3043197]
   occurs in: plasma membrane [PMID 16166647]
   part of: intracellular calcium ion homeostasis [PMID 33640956]
2. potassium ion transmembrane transporter activity, enabled by TRK2 [direct assay: PMID 2072919]
   occurs in: plasma membrane [PMID 14570869]
   part of: intracellular calcium ion homeostasis [PMID 33640956]